MNXR156047: Enterobacterial common antigen x4 minimal O antigen ligase periplasm

Reaction: Core-oligosaccharide-lipid-A min (MNXM1092728) + (enterobacterial common antigen)x4 undecaprenyl-diphosphate (MNXM1137712) = Enterobacterial-common-antigen-x4-minimal core-oligosaccharide-lipid-A (MNXM1092941) + undecaprenyl diphosphate (MNXM1364680)
Not balanced or not checked.
Compounds:
- Core-oligosaccharide-lipid-A min (MNXM1092728; biggM:colipamin)
- (enterobacterial common antigen)x4 undecaprenyl-diphosphate (MNXM1137712; biggM:eca4und), C151H234N12O67P2, charge -6, SMILES CC(=O)NC1C(C)OC(OC2C(C(=O)[O-])OC(OC3C(CO)OC(OC4C(O)C(OC5C(C(=O)[O-])OC(OC6C(CO)OC(OC7C(O)C(OC8C(C(=O)[O-])OC(OC9C(CO)OC(OC%10C(O)C(OC%11C(C(=O)[O-])OC(OC%12C(CO)OC(OP(=O)([O-])OP(=O)([O-])OCC=C(C)CCC=C(C)CCC=C(C)CCC=C(C)CCC=C(C)CCC=C(C)CCC=C(C)CCC=C(C)CCC=C(C)CCC=C(C)CCC=C(C)C)C(NC(C)=O)C%12O)C(NC(C)=O)C%11O)OC(C)C%10NC(C)=O)C(NC(C)=O)C9O)C(NC(C)=O)C8O)OC(C)C7NC(C)=O)C(NC(C)=O)C6O)C(NC(C)=O)C5O)OC(C)C4NC(C)=O)C(NC(C)=O)C3O)C(NC(C)=O)C2O)C(O)C1O
- Enterobacterial-common-antigen-x4-minimal core-oligosaccharide-lipid-A (MNXM1092941; biggM:eca4colipamin)
- undecaprenyl diphosphate (MNXM1364680; chebi:53042), C55H92O7P2, charge 0, SMILES CC(C)=CCCC(C)=CCCC(C)=CCCC(C)=CCCC(C)=CCCC(C)=CCCC(C)=CCCC(C)=CCCC(C)=CCCC(C)=CCCC(C)=CCOP(=O)(O)OP(=O)(O)O

The same reaction in each source database:
- BiGG ECA4OALminpp (Enterobacterial common antigen x4 minimal O antigen ligase periplasm): H+ + Undecaprenyl diphosphate + Enterobacterial-common-antigen-x4-minimal core-oligosaccharide-lipid-A = (enterobacterial common antigen)x4 undecaprenyl-diphosphate + Core-oligosaccharide-lipid-A min
